Organism: Rippkaea orientalis (strain PCC 8801 / RF-1) (Cyanothece sp. (strain PCC 8801))

Member: Nitrogenase iron-molybdenum cofactor biosynthesis protein NifE, gene nifE (PCC8801_1788), UniProt O07355
  Function: This protein may play a role in the biosynthesis of the prosthetic group of nitrogenase (FeMo cofactor).
Member: Nitrogenase iron-molybdenum cofactor biosynthesis protein NifN, gene nifN (PCC8801_1789), UniProt O07356
  Function: This protein may play a role in the biosynthesis of the prosthetic group of nitrogenase (FeMo cofactor).

Pathway: Fe-Mo cofactor biosynthesis (cofactor biosynthesis) in Rippkaea orientalis (strain PCC 8801 / RF-1) (Cyanothece sp. (strain PCC 8801)).
